Organism: Homo sapiens
Source: PhosphoSitePlus regulatory sites

Modified sites with a known effect (18):
- S20 phosphorylation: QMFHLDPsLTHTIFN | function: molecular association, regulation | other binding: DNA (induced) | PMID 20966071
- Y60 phosphorylation: QRGFRFRyVCEGPSH | domain RHD_DNA_bind | function: protein stabilization; molecular association, regulation | process: transcription, altered | other binding: DNA (induced) | PMID 36534507
- S80 phosphorylation: SSEKNKKsYPQVKIC | domain RHD_DNA_bind | function: molecular association, regulation | process: transcription, altered | other binding: DNA (disrupted) | PMID 31598684
- Y82 phosphorylation: SEKNKKSyPQVKICN | function: molecular association, regulation | process: transcription, altered | other binding: DNA (induced) | PMID 36534507
- Y90 phosphorylation: PQVKICNyVGPAKVI | function: molecular association, regulation | process: transcription, altered | other binding: DNA (induced) | PMID 36534507
- S328 phosphorylation: INITKPAsVFVQLRR | domain RHD_dimer | function: molecular association, regulation | process: transcription, inhibited | other binding: DNA (disrupted) | PMID 22152481; 23180782
- S337 phosphorylation: FVQLRRKsDLETSEP | domain RHD_dimer | process: transcription, altered | note: required for DNA binding and transactivation | PMID 12947093; 17959673
- K431 acetylation: TKSNAGMkHGTMDTE | function: molecular association, regulation; intracellular localization | other binding: DNA (induced) | note: nuclear translocation | PMID 11739381
- K440 ubiquitylation: GTMDTESkKDPEGCD | function: molecular association, regulation; protein processing | other binding: DNA (induced) | PMID 10207090
- K440 acetylation: GTMDTESkKDPEGCD | function: molecular association, regulation; intracellular localization | other binding: DNA (induced) | note: nuclear translocation | PMID 11739381
- K441 acetylation: TMDTESKkDPEGCDK | function: molecular association, regulation; intracellular localization | other binding: DNA (induced) | note: nuclear translocation | PMID 11739381
- K441 ubiquitylation: TMDTESKkDPEGCDK | function: molecular association, regulation; protein processing | other binding: DNA (induced) | PMID 10207090
- S893 phosphorylation: EVIQAASsPVKTTSQ | function: activity, induced; protein processing | note: Mutation of this site retards the proteolytic processing of p105 that generates active NFkB. | PMID 8522173
- S903 phosphorylation: KTTSQAHsLPLSPAS | function: protein stabilization | PMID 12871932
- S907 phosphorylation: QAHSLPLsPASTRQQ | function: activity, induced; protein stabilization; protein processing | note: Mutation of this site retards the proteolytic processing of p105 that generates active NFkB. | PMID 12871932; 8522173
- S923 phosphorylation: DELRDSDsVCDSGVE | function: protein degradation; ubiquitination | PMID 10469655; 14673179
- S927 phosphorylation: DSDSVCDsGVETSFR | function: protein degradation; ubiquitination; protein processing | note: Ubiquitination does not require generation of polyubiquitin chains, S927A mutant can be ubiquinated and processed to p50 in vitro and can only be processed constitutively in a basal manner. | PMID 10469655; 11158290; 11297557; 11976329; 12482991; 14673179; 19250910
- S932 phosphorylation: CDSGVETsFRKLSFT | function: protein degradation; ubiquitination | PMID 10469655; 12482991; 14673179

Protein: NFKB1 (nuclear factor kappa B subunit 1)
Protein type: DNA-binding; Transcription factor
UniProt: P19838
